Organism: Vibrio cholerae serotype O1 (strain M66-2)

Member: 7-cyano-7-deazaguanine synthase, gene queC (VCM66_1321), UniProt C3LM61, EC 6.3.4.20
  7-carboxy-7-carbaguanine + NH4(+) + 2 ATP => 7-cyano-7-carbaguanine + 2 AMP + 2 diphosphate + 2 H(+) [RHEA:27982]
  7-carboxy-7-carbaguanine + ATP + H(+) => 7-carboxyadenylyl-7-carbaguanine + diphosphate [RHEA:85175]
  7-carboxyadenylyl-7-carbaguanine + NH4(+) => 7-amido-7-carbaguanine + AMP + 2 H(+) [RHEA:85179]
  7-amido-7-carbaguanine + ATP => 7-iminomethyladenylyl-7-carbaguanine + diphosphate [RHEA:85183]
  7-iminomethyladenylyl-7-carbaguanine => 7-cyano-7-carbaguanine + AMP + H(+) [RHEA:85187]
  Cofactors: Zn(2+)
  Function: Catalyzes the ATP-dependent conversion of 7-carboxy-7-deazaguanine (CDG) to 7-cyano-7-deazaguanine (preQ(0)).
  Evidence for the pathway: by sequence model

Pathway: 7-cyano-7-deazaguanine biosynthesis (purine metabolism) in Vibrio cholerae serotype O1 (strain M66-2).
